A mathematical model (Mammalia)

Compartments: nuclear (size 1) NCIT:C13361

Species
- cyclin D Cdk4-6: symbol cyclin_D_Cdk4_6; initial 0.7205; UniProt P24385 CCND1; UniProt P11802 CDK4; GO:0032991
- transcription factor E2F active: symbol transcription_factor_E2F_active; initial 2.4855; UniProt Q01094 E2F1
- cyclin E Cdk2: symbol cyclin_E_Cdk2; initial 2; UniProt P24864 CCNE1; UniProt P24941 CDK2; GO:0032991
- cyclin A Cdk2: symbol cyclin_A_Cdk2; initial 2.6; UniProt P24941 CDK2; UniProt P20248 CCNA2; GO:0032991
- cyclin B Cdk1: symbol cyclin_B_Cdk1; initial 1; UniProt P06493 CDK1; UniProt P14635 CCNB1; GO:0032991
- Cdc20 active: symbol Cdc20_active; initial 0.5; UniProt Q12834 CDC20
- E2F_total: initial 3; UniProt Q01094 E2F1
- Cdc20_total: initial 5; UniProt Q12834 CDC20

Reactions
1. R1 Synthesis of cyclin D Cdk4-6: (nothing) => cyclin D Cdk4-6
   rate = nuclear * Function_for_R1(vsd, GF, Kgf)
   NCIT:C61408
2. R2 Degradation of cyclin D Cdk4-6: cyclin D Cdk4-6 => (nothing)
   modifier: cyclin D Cdk4-6
   rate = nuclear * Function_for_R2(Vdd, cyclin_D_Cdk4_6, Kdd)
3. R3 E2F activation: (nothing) => transcription factor E2F active
   modifiers: E2F_total (raises the rate), cyclin D Cdk4-6 (raises the rate), cyclin E Cdk2 (raises the rate)
   rate = nuclear * Function_for_R3(V1e2f, E2F_total, transcription_factor_E2F_active, K1e2f, cyclin_D_Cdk4_6, cyclin_E_Cdk2)
4. R4 E2F inactivation: transcription factor E2F active => (nothing)
   modifier: cyclin A Cdk2 (raises the rate)
   rate = nuclear * Function_for_R4(V2e2f, transcription_factor_E2F_active, K2e2f, cyclin_A_Cdk2)
5. R5 Synthesis of cyclin E Cdk2: (nothing) => cyclin E Cdk2
   modifier: transcription factor E2F active (raises the rate)
   rate = nuclear * Function_for_R5_7_9(vse, transcription_factor_E2F_active)
   NCIT:C61408
6. R6 Degradation of cyclin E Cdk2: cyclin E Cdk2 => (nothing)
   modifier: cyclin A Cdk2 (raises the rate)
   rate = nuclear * Function_for_R6_8_10(Vde, cyclin_A_Cdk2, cyclin_E_Cdk2, Kde)
7. R7 Synthesis of cyclin A Cdk2: (nothing) => cyclin A Cdk2
   modifier: transcription factor E2F active (raises the rate)
   rate = nuclear * Function_for_R5_7_9(vsa, transcription_factor_E2F_active)
   NCIT:C61408
8. R8 Degradation of cyclin A Cdk2: cyclin A Cdk2 => (nothing)
   modifier: Cdc20 active (raises the rate)
   rate = nuclear * Function_for_R6_8_10(Vda, Cdc20_active, cyclin_A_Cdk2, Kda)
9. R9 Synthesis of cyclin B Cdk1: (nothing) => cyclin B Cdk1
   modifier: cyclin A Cdk2 (raises the rate)
   rate = nuclear * Function_for_R5_7_9(vsb, cyclin_A_Cdk2)
10. R10 Degradation of cyclin B Cdk1: cyclin B Cdk1 => (nothing)
   modifier: Cdc20 active (raises the rate)
   rate = nuclear * Function_for_R6_8_10(Vdb, Cdc20_active, cyclin_B_Cdk1, Kdb)
11. R11 Phosphorylation and activation of Cdc20: (nothing) => Cdc20 active
   modifiers: cyclin B Cdk1 (raises the rate), Cdc20_total (raises the rate)
   rate = nuclear * Function_for_R11(V1cdc20, cyclin_B_Cdk1, Cdc20_total, Cdc20_active, K1cdc20)
12. R12 Dephosphorylation and inactivation of Cdc20: Cdc20 active => (nothing)
   rate = nuclear * Function_for_R12(V2cdc20, Cdc20_active, K2cdc20)

Functions
- Function_for_R1(v_sd, GF, K_gf) = v_sd * GF / (K_gf + GF)
- Function_for_R2(Vdd, Md, K_dd) = Vdd * Md / (K_dd + Md)
- Function_for_R3(V_le2f, E2F_total, E2F, Kle2f, Md, Me) = V_le2f * (E2F_total - E2F) / (Kle2f + E2F_total - E2F) * (Md + Me)
- Function_for_R12(V2cdc20, Cdc20, K_2cdc20) = V2cdc20 * Cdc20 / (K_2cdc20 + Cdc20)
- Function_for_R5_7_9(v, modifier) = v * modifier
- Function_for_R4(V2e2f, E2F, K2e2f, Ma) = V2e2f * E2F / (K2e2f + E2F) * Ma
- Function_for_R6_8_10(V, modifier, substrate, K) = V * modifier * substrate / (K + substrate)
- Function_for_R11(V1cdc20, Mb, Cdc20_total, Cdc20, K1cdc20) = V1cdc20 * Mb * (Cdc20_total - Cdc20) / (K1cdc20 + Cdc20_total - Cdc20)

Parameters
GF = 1; Kda = 0.1; Kdb = 0.005; Kdd = 0.1; Kde = 0.1; Kgf = 0.1; K1cdc20 = 1; K2cdc20 = 1; K1e2f = 0.01; K2e2f = 0.01; Vda = 0.245; Vdb = 0.28
Vdd = 0.245; Vde = 0.35; vsa = 0.175; vsb = 0.21; vsd = 0.175; vse = 0.21; V1cdc20 = 0.21; V2cdc20 = 0.35; V1e2f = 0.805; V2e2f = 0.7

This is Gerard2010 - Progression of mammalian cell cycle by successive activation of various cyclin cdk complexes (BioModels BIOMD0000000941).

Organism: Mammalia
Publication: PMID 22419972, doi:10.1098/rsfs.2010.0008
Annotated as: GO:0051726

We previously proposed a detailed, 39-variable model for the network of cyclin-dependent kinases (Cdks) that controls progression along the successive phases of the mammalian cell cycle. Here, we propose a skeleton, 5-variable model for the Cdk network that can be seen as the backbone of the more detailed model for the mammalian cell cycle. In the presence of sufficient amounts of growth factor, the skeleton model also passes from a stable steady state to sustained oscillations of the various cyclin/Cdk complexes. This transition corresponds to the switch from quiescence to cell proliferation. Sequential activation of the cyclin/Cdk complexes allows the ordered progression along the G1, S, G2 and M phases of the cell cycle. The 5-variable model can also account for the existence of a restriction point in G1, and for endoreplication. Like the detailed model, it contains multiple oscillatory circuits and can display complex oscillatory behaviour such as quasi-periodic oscillations and chaos. We compare the dynamical properties of the skeleton model with those of the more detailed model for the mammalian cell cycle.